Hippo pathway is a signaling pathway that regulates the self-renewal and differentiation of hematopoietic stem cells (HSCs)
Emerging role of Hippo pathway in the regulation of hematopoiesis. Inyoung Kim, et al. BMB Rep. 2023 Aug 31;56(8). PMC10471462, F1

The Hippo pathway is a signaling pathway that regulates the self-renewal and differentiation of hematopoietic stem cells (HSCs). Mechanical stresses and the presence of VEGF activate the pathway, which promotes HSC retention in the bone marrow. MST1/2 and XMU-MP-1, respectively, suppress HSC expansion and ROS signaling. LATS1/2 and YAP/TAZ copolarize and form a complex in the cytosol with Scribble-Cdc42 GTPases, which controls HSC self-renewal and asymmetric cell division. Mechanical cyclic stretch influences embryonic aortic endothelial cell differentiation into HSCs by activating Rho GTPase, an upstream regulator of YAP-mediated mechanotransduction, which leads to RUNX1 expression for endothelial-hematopoietic transition (EHT)

Candidate Homo sapiens genes, from OCR of the figure and alias matching: NF2, MST1, LATS2, LATS1, CDC42, RHO, RUNX1
